Organism: Yersinia pestis

Member: Acyl carrier protein, gene acpP (YPO1600), UniProt Q8ZFT4
  Location: Cytoplasm
  Function: Carrier of the growing fatty acid chain in fatty acid biosynthesis.
  Evidence for the pathway: by sequence model
Member: 3-hydroxydecanoyl-[acyl-carrier-protein] dehydratase, gene fabA (YPO1430), UniProt Q8ZG80, EC 4.2.1.59, 5.3.3.14
  a (3R)-hydroxyacyl-[ACP] = a (2E)-enoyl-[ACP] + H2O [RHEA:13097]
  (3R)-hydroxydecanoyl-[ACP] = (2E)-decenoyl-[ACP] + H2O [RHEA:41860]
  (2E)-decenoyl-[ACP] = (3Z)-decenoyl-[ACP] [RHEA:23568]
  Location: Cytoplasm
  Function: Necessary for the introduction of cis unsaturation into fatty acids. Catalyzes the dehydration of (3R)-3-hydroxydecanoyl-ACP to E-(2)-decenoyl-ACP and then its isomerization to Z-(3)-decenoyl-ACP. Can catalyze the dehydratase reaction for beta-hydroxyacyl-ACPs with saturated chain lengths up to 16:0, being most active on intermediate chain length.
  Evidence for the pathway: by sequence model
Member: Beta-ketoacyl-[acyl-carrier-protein] synthase III, gene fabH (YPO1597), UniProt Q8ZFT7, EC 2.3.1.180
  malonyl-[ACP] + acetyl-CoA + H(+) = 3-oxobutanoyl-[ACP] + CO2 + CoA [RHEA:12080]
  Location: Cytoplasm
  Evidence for the pathway: by sequence model
Member: Enoyl-[acyl-carrier-protein] reductase [NADH], gene fabV (YPO4104), UniProt Q8Z9U1, EC 1.3.1.9
  a 2,3-saturated acyl-[ACP] + NAD(+) = a (2E)-enoyl-[ACP] + NADH + H(+) [RHEA:10240]
  Regulation: Inhibited by 2-pyridone derivatives such as PT172 and PT173.
  Function: Involved in the final reduction of the elongation cycle of fatty acid synthesis (FAS II). Catalyzes the reduction of a carbon-carbon double bond in an enoyl moiety that is covalently linked to an acyl carrier protein (ACP).
  Evidence for the pathway: curator inference

Pathway: fatty acid biosynthesis (lipid metabolism) in Yersinia pestis.
